Curated chemical-gene interactions, Comparative Toxicogenomics Database
Organism: Rattus norvegicus

The compound results in increased expression of mRNA:
- Abcc3, Cyp2b1, Cyp2b2 (PMID 11752103)

Interactions in context:
- NR1I3 protein promotes the reaction [the compound results in increased expression of CYP2B1 mRNA] (PMID 11752103)
- NR1I3 protein promotes the reaction [the compound results in increased expression of CYP2B2 mRNA] (PMID 11752103)

Compound: 2,2',4,4',5-pentachlorobiphenyl (MeSH C500336)
